2-tert-butyl-9-fluoro-3,6-dihydro-7H-benz(h)imidazo(4,5-f)isoquinoline-7-one
Homo sapiens, Comparative Toxicogenomics Database, MeSH C524063

Interactions in context:
- 2-tert-butyl-9-fluoro-3,6-dihydro-7H-benz(h)imidazo(4,5-f)isoquinoline-7-one inhibits the reaction [indeno(1,2,3-cd)pyrene results in increased expression of AHR protein] (PMID 35687267)
- 2-tert-butyl-9-fluoro-3,6-dihydro-7H-benz(h)imidazo(4,5-f)isoquinoline-7-one inhibits the reaction [[F3 protein co-treated with F7 protein] results in increased expression of BCL2 protein] (PMID 18325115)
- 2-tert-butyl-9-fluoro-3,6-dihydro-7H-benz(h)imidazo(4,5-f)isoquinoline-7-one inhibits the reaction [IL4 protein results in increased expression of and results in increased secretion of CCL11 protein] (PMID 25111027)
- 2-tert-butyl-9-fluoro-3,6-dihydro-7H-benz(h)imidazo(4,5-f)isoquinoline-7-one inhibits the reaction [indeno(1,2,3-cd)pyrene results in increased expression of CCND1 protein] (PMID 35687267)
- 2-tert-butyl-9-fluoro-3,6-dihydro-7H-benz(h)imidazo(4,5-f)isoquinoline-7-one inhibits the reaction [indeno(1,2,3-cd)pyrene results in increased expression of CYP1B1 protein] (PMID 35687267)
- 2-tert-butyl-9-fluoro-3,6-dihydro-7H-benz(h)imidazo(4,5-f)isoquinoline-7-one inhibits the reaction [OSM protein results in decreased expression of DSC1 protein] (PMID 32076005)
- U 0126 promotes the reaction [2-tert-butyl-9-fluoro-3,6-dihydro-7H-benz(h)imidazo(4,5-f)isoquinoline-7-one inhibits the reaction [OSM protein results in decreased expression of DSC1 protein]] (PMID 32076005)
- 2-tert-butyl-9-fluoro-3,6-dihydro-7H-benz(h)imidazo(4,5-f)isoquinoline-7-one inhibits the reaction [OSM protein results in decreased expression of DSG1 protein] (PMID 32076005)
- 2-tert-butyl-9-fluoro-3,6-dihydro-7H-benz(h)imidazo(4,5-f)isoquinoline-7-one promotes the reaction [[Antimony Potassium Tartrate results in increased abundance of antimonite] which results in decreased expression of DSG1 mRNA] (PMID 32076005)
- 2-tert-butyl-9-fluoro-3,6-dihydro-7H-benz(h)imidazo(4,5-f)isoquinoline-7-one promotes the reaction [[sodium arsenite results in increased abundance of arsenite] which results in decreased expression of DSG1 mRNA] (PMID 32076005)
- U 0126 promotes the reaction [2-tert-butyl-9-fluoro-3,6-dihydro-7H-benz(h)imidazo(4,5-f)isoquinoline-7-one inhibits the reaction [OSM protein results in decreased expression of DSG1 protein]] (PMID 32076005)
- 2-tert-butyl-9-fluoro-3,6-dihydro-7H-benz(h)imidazo(4,5-f)isoquinoline-7-one inhibits the reaction [indeno(1,2,3-cd)pyrene results in increased expression of E2F1 protein] (PMID 35687267)
- 2-tert-butyl-9-fluoro-3,6-dihydro-7H-benz(h)imidazo(4,5-f)isoquinoline-7-one inhibits the reaction [OSM protein results in decreased expression of FLG protein] (PMID 32076005)
- 2-tert-butyl-9-fluoro-3,6-dihydro-7H-benz(h)imidazo(4,5-f)isoquinoline-7-one promotes the reaction [[Antimony Potassium Tartrate results in increased abundance of antimonite] which results in decreased expression of FLG mRNA] (PMID 32076005)
- U 0126 promotes the reaction [2-tert-butyl-9-fluoro-3,6-dihydro-7H-benz(h)imidazo(4,5-f)isoquinoline-7-one inhibits the reaction [OSM protein results in decreased expression of FLG protein]] (PMID 32076005)
- 2-tert-butyl-9-fluoro-3,6-dihydro-7H-benz(h)imidazo(4,5-f)isoquinoline-7-one inhibits the reaction [IFNG protein results in increased expression of IDO1 mRNA] (PMID 32822738)
- 2-tert-butyl-9-fluoro-3,6-dihydro-7H-benz(h)imidazo(4,5-f)isoquinoline-7-one inhibits the reaction [IFNG protein results in increased expression of IDO1 protein] (PMID 32822738)
- 2-tert-butyl-9-fluoro-3,6-dihydro-7H-benz(h)imidazo(4,5-f)isoquinoline-7-one inhibits the reaction [IFNG protein results in increased phosphorylation of JAK1 protein] (PMID 32822738)
- 2-tert-butyl-9-fluoro-3,6-dihydro-7H-benz(h)imidazo(4,5-f)isoquinoline-7-one inhibits the reaction [OSM protein results in increased expression of and results in increased secretion of IL6 protein] (PMID 21548952)
- 2-tert-butyl-9-fluoro-3,6-dihydro-7H-benz(h)imidazo(4,5-f)isoquinoline-7-one inhibits the reaction [OSM protein results in increased phosphorylation of JAK1 protein] (PMID 21548952)
- 2-tert-butyl-9-fluoro-3,6-dihydro-7H-benz(h)imidazo(4,5-f)isoquinoline-7-one inhibits the reaction [OSM protein results in increased phosphorylation of JAK2 protein] (PMID 21548952)
- 2-tert-butyl-9-fluoro-3,6-dihydro-7H-benz(h)imidazo(4,5-f)isoquinoline-7-one inhibits the reaction [OSM protein results in increased phosphorylation of JAK3 protein] (PMID 21548952)
- 2-tert-butyl-9-fluoro-3,6-dihydro-7H-benz(h)imidazo(4,5-f)isoquinoline-7-one inhibits the reaction [OSM protein results in decreased expression of KRT1 protein] (PMID 32076005)
- 2-tert-butyl-9-fluoro-3,6-dihydro-7H-benz(h)imidazo(4,5-f)isoquinoline-7-one promotes the reaction [[Antimony Potassium Tartrate results in increased abundance of antimonite] which results in decreased expression of KRT1 mRNA] (PMID 32076005)
- 2-tert-butyl-9-fluoro-3,6-dihydro-7H-benz(h)imidazo(4,5-f)isoquinoline-7-one promotes the reaction [[sodium arsenite results in increased abundance of arsenite] which results in decreased expression of KRT1 mRNA] (PMID 32076005)
- 2-tert-butyl-9-fluoro-3,6-dihydro-7H-benz(h)imidazo(4,5-f)isoquinoline-7-one promotes the reaction [U 0126 inhibits the reaction [OSM protein results in decreased expression of KRT1 protein]] (PMID 32076005)
- U 0126 promotes the reaction [2-tert-butyl-9-fluoro-3,6-dihydro-7H-benz(h)imidazo(4,5-f)isoquinoline-7-one inhibits the reaction [OSM protein results in decreased expression of KRT1 protein]] (PMID 32076005)
- 2-tert-butyl-9-fluoro-3,6-dihydro-7H-benz(h)imidazo(4,5-f)isoquinoline-7-one inhibits the reaction [OSM protein results in decreased expression of KRT10 protein] (PMID 32076005)
- 2-tert-butyl-9-fluoro-3,6-dihydro-7H-benz(h)imidazo(4,5-f)isoquinoline-7-one promotes the reaction [[Antimony Potassium Tartrate results in increased abundance of antimonite] which results in decreased expression of KRT10 mRNA] (PMID 32076005)
- 2-tert-butyl-9-fluoro-3,6-dihydro-7H-benz(h)imidazo(4,5-f)isoquinoline-7-one promotes the reaction [[sodium arsenite results in increased abundance of arsenite] which results in decreased expression of KRT10 mRNA] (PMID 32076005)
- U 0126 promotes the reaction [2-tert-butyl-9-fluoro-3,6-dihydro-7H-benz(h)imidazo(4,5-f)isoquinoline-7-one inhibits the reaction [OSM protein results in decreased expression of KRT10 protein]] (PMID 32076005)
- 2-tert-butyl-9-fluoro-3,6-dihydro-7H-benz(h)imidazo(4,5-f)isoquinoline-7-one inhibits the reaction [OSM protein results in increased phosphorylation of STAT1 protein] (PMID 21548952)
- 2-tert-butyl-9-fluoro-3,6-dihydro-7H-benz(h)imidazo(4,5-f)isoquinoline-7-one inhibits the reaction [OSM protein results in increased phosphorylation of STAT3 protein] (PMID 21548952)
- 2-tert-butyl-9-fluoro-3,6-dihydro-7H-benz(h)imidazo(4,5-f)isoquinoline-7-one inhibits the reaction [indeno(1,2,3-cd)pyrene results in increased expression of POU5F1 protein] (PMID 35687267)

Effects on cell and tissue processes:
- 2-tert-butyl-9-fluoro-3,6-dihydro-7H-benz(h)imidazo(4,5-f)isoquinoline-7-one inhibits the reaction [indeno(1,2,3-cd)pyrene results in increased cell population proliferation], in Cell Line, Tumor, Precursor Cells, B-Lymphoid (PMID 35687267)
- 2-tert-butyl-9-fluoro-3,6-dihydro-7H-benz(h)imidazo(4,5-f)isoquinoline-7-one inhibits the reaction [IL4 protein results in increased positive regulation of eosinophil chemotaxis], in Eosinophils, Cell Line, Tumor (PMID 25111027)
- 2-tert-butyl-9-fluoro-3,6-dihydro-7H-benz(h)imidazo(4,5-f)isoquinoline-7-one inhibits the reaction [indeno(1,2,3-cd)pyrene results in increased tryptophan catabolic process to kynurenine], in Cell Line, Tumor, Precursor Cells, B-Lymphoid (PMID 35687267)
